Reaction: NAD(P) + leachianone G + H2O = NAD(P)H + sophoraflavanone B + O2
Not balanced or not checked.

The same reaction in each source database:
- ModelSEED: O2 + H+ + Flavaprenin + NADH-P-OR-NOP = H2O + Leachianone G + NAD-P-OR-NOP

Names: 8-dimethylallylnaringenin 2'-hydroxylase; 1.14.13.103-RXN.c; 8-DMAN 2'-hydroxylase; sophoraflavanone-B,NADPH:oxygen oxidoreductase (2'-hydroxylating); 1.14.13.103-RXN.r
EC numbers: 1.14.13.103 (Transferred entry: 1.14.14.142)
Source identifiers: ModelSEED rxn17068, ModelSEED rxn17070
MetaNetX MNXR173921
